Automatic matches of the figure's words to Homo sapiens gene names (unchecked): SH2B3, CCNL1, GPSM1, GCK, DLG4, ESR1, LEPR, PCSK1, CAST, GLP1R, NR5A2, HHIP, UBE3D, OPRM1, MLXIPL, KLF14, PTCH1, EHBP1L1, NCOR2, SH3GL3, RIN2, LEP, LCORL, HNF4G, PLCE1, SCGB1A1, EFCAB8, MC4R, SEC16B, FAIM2, FTO, AGRP, NPY, PYY

Caption: Associated with early childhood BMI across the first 8 years of life were 46 distinct loci, representing four clusters: Birth, Transient, Early Rise and Late Rise. The Birth cluster contained 9 loci previously identified for birth weight, with half of these demonstrating effects in the postnatal period and early childhood. The Transient cluster contained 21 independent SNPs at 16 loci with no effect at birth, peak association during infancy or early childhood, and little or no effect after the adiposity rebound. The Early Rise cluster contained 12 loci that gradually show stronger association with BMI from infancy into childhood but only rarely maintain effects into adulthood. The Late Rise cluster contained 4 loci with little to no effect before the adiposity rebound. Bold indicates previously identified monogenic obesity genes involved in the leptin–melanocortin signalling pathway. All but one were restricted to the Transient and Early Rise clusters. The leptin–melanocortin pathway regulates energy intake and expenditure, suggesting that age-dependent genetic variation affecting the leptin–melanocortin system, in addition to numerous environmental factors, plays a central role in controlling BMI during early childhood. aLoci that demonstrate effects in the postnatal period and early childhood. bLoci that maintain effects into adulthood. AgRP, agouti-related protein; Alpha-MSH, alpha melanocyte stimulating hormone; CART, cocaine and amphetamine-regulated transcript; NPY, neuropeptide Y; POMC, propiomelanocortin; PYY, peptide YY.
Paper: The dynamic genetic architecture of early childhood BMI. C.G. Downie, et al. Nat Metab. ;4(3):308-309. PMC8969174, F1
Pathway figure: Genetic architecture of childhood BMI exhibits dynamic changes over early childhood
